Synaptic dysfunction leads to Cognitive Decline
Key event relationship 3844, AOP-Wiki
Upstream event: Synaptic dysfunction
Downstream event: Cognitive Decline

Part of:
- Inhibition of brain insulin-degrading enzyme (IDE) leads to cognitive decline (adult) (AOP 652)